Organism: Homo sapiens

Steps in order:

Step 1. Binding
Equation: common gamma [plasma membrane (integral to plasma membrane)] + IL-4 [extracellular] + IL-4R alpha [plasma membrane (integral to plasma membrane)] → IL-4:JAK1:IL-4R:JAK3 [plasma membrane]
Where:
  common gamma: any of IL2RG
  IL-4: any of IL4
  IL-4R alpha: any of IL4R
  IL-4:JAK1:IL-4R:JAK3 = complex of JAK1:IL-4R:JAK3 {form 2}, IL-4
  JAK1:IL-4R:JAK3 {form 2} = complex of JAK1, IL-4R {form 2}, JAK3
  JAK1: any of JAK1
  IL-4R {form 2} = complex of common gamma, IL-4R alpha
  JAK3: any of JAK3
Evidence (PubMed): 15464449
Leads to: step 2

Step 2. Autophosphorylation
Equation: JAK3 + JAK1 → JAK3_p {phosphorylated} + JAK1_p {phosphorylated}
Takes place in: plasma membrane (extrinsic to internal side of plasma membrane)
Where:
  JAK3_p: any of JAK3
  JAK1_p: any of JAK1
Evidence (PubMed): 9287210, 16750817, 15541651, 15464449
Leads to: step 3

Step 3. Phosphorylation
Equation: IL-4R alpha → IL-4R alpha_p {phosphorylated at 633, phosphorylated at 603, phosphorylated at 575}
Takes place in: plasma membrane (integral to plasma membrane)
Enzyme or catalyst: JAK1_p {phosphorylated} [plasma membrane (extrinsic to internal side of plasma membrane)] | JAK3_p {phosphorylated} [plasma membrane (extrinsic to internal side of plasma membrane)]
Where:
  IL-4R alpha_p: any of IL4R
Evidence (PubMed): 15464449, 12791978
Leads to: step 4

Step 4. Binding
Equation: IL-4R alpha_p {phosphorylated at 633, phosphorylated at 603, phosphorylated at 575} [plasma membrane (integral to plasma membrane)] + STAT6 [cytosol] → JAK1:IL-4R:JAK3:STAT6 {form 1} [plasma membrane]
Where:
  JAK1:IL-4R:JAK3:STAT6 {form 1} = complex of IL-4R {form 1}, JAK3_p {phosphorylated}, JAK1_p {phosphorylated}, STAT6
  IL-4R {form 1} = complex of IL-4R alpha_p {phosphorylated at 603, phosphorylated at 575, phosphorylated at 633}, common gamma
Evidence (PubMed): 15464449, 12791978
Leads to: step 5

Step 5. Phosphorylation
Equation: STAT6 → STAT6_p {phosphorylated}
Takes place in: plasma membrane (extrinsic to internal side of plasma membrane)
Enzyme or catalyst: JAK3_p {phosphorylated} | JAK1_p {phosphorylated}
Evidence (PubMed): 12791978, 15464449
Leads to: step 6

Step 6. Dissociation
Equation: JAK1:IL-4R:JAK3:STAT6 {form 2} [plasma membrane] → STAT6_p {phosphorylated} [cytosol] + JAK1:IL-4R:JAK3 {form 1} [plasma membrane]
Where:
  JAK1:IL-4R:JAK3:STAT6 {form 2} = complex of STAT6_p {phosphorylated}, JAK1_p {phosphorylated}, IL-4R {form 3}, JAK3_p {phosphorylated}
  IL-4R {form 3} = complex of IL-4R alpha_p {phosphorylated at 633, phosphorylated at 603, phosphorylated at 575}, common gamma
  JAK1:IL-4R:JAK3 {form 1} = complex of JAK3_p {phosphorylated}, JAK1_p {phosphorylated}, IL-4R {form 3}
Evidence (PubMed): 15464449, 12791978
Leads to: step 10, step 7

Step 7. Binding
Equation: STAT6_p {phosphorylated} + STAT6_p {phosphorylated} → STAT6 homodimer {form 1}
Takes place in: cytosol
Where:
  STAT6 homodimer {form 1} = complex of STAT6_p {phosphorylated}, STAT6_p {phosphorylated}
Evidence (PubMed): 15464449, 12791978
Leads to: step 8

Step 8. Translocation
Equation: STAT6 homodimer {form 1} [cytosol] → STAT6 homodimer {form 1} [nucleus]
Evidence (PubMed): 15464449, 12791978
Leads to: step 9

Step 9. Binding
Equation: promoter (IGS_0000029) (DNA) [chromatin] + STAT6 homodimer {form 1} [nucleus] → STAT6 homodimer:promoter [nucleus]
Where:
  STAT6 homodimer:promoter = complex of STAT6 homodimer {form 1}, promoter (IGS_0000029) (DNA)
Evidence (PubMed): 12791978

Step 10. Dephosphorylation
Equation: STAT6_p {phosphorylated} → STAT6
Takes place in: cytosol
Enzyme or catalyst: SHP-1
Where:
  SHP-1: any of PTPN6
Evidence (PubMed): 12791978

Members (8): IGS_0000029, IL2RG, IL4, IL4R, JAK1, JAK3, PTPN6, STAT6

These steps make up the pathway: IL-4 signaling pathway(JAK1 JAK3 STAT6) ( IL-4 signaling(JAK1 JAK3 STAT6) )
INOH (Pathway Commons 12) MI0028277

Evidence (PubMed): 15464449, 12791978